Dbnl: innate immunity interactions
Curated in InnateDB. Organism: Mus musculus.

Dbnl interacts with Fgd1 (physical association). anti tag coimmunoprecipitation, PMID 12913069; far western blotting, PMID 12913069